SAFB2: innate immunity interactions
Curated in InnateDB. Organism: Homo sapiens.

- BMI1 physically associates with SAFB2 (physical association). coimmunoprecipitation, epithelial cell, prostate gland, PMID 24457600